Operon: uvrB to uvrA operon
Species: Bacillus subtilis 168
Database: SubtiWiki

Genes in order:
1. uvrB (BSU_35170): excinuclease ABC (subunit B)
2. uvrA (BSU_35160): excinuclease ABC (subunit A)

Repressed by: lexA
